Organism: Homo sapiens

Complexes listed under this subunit:
1. [this subunit] x4 [PDB; PDB:2if7]

Subunit: SLAMF6